RFPL2 (Homo sapiens): relations recorded in Comparative Toxicogenomics Database
This database curates links between chemicals and genes. Its gene-to-gene pairs are inferred by rule, often only because both genes are linked to the same chemical, so the cited papers may not show a direct effect.

RFPL2 has its expression controlled by NOG [PMID 27188386].
RFPL2 is affected by CGP 52608 [PMID 28238834]; acrylamide [PMID 32763439]; all-trans-retinoic acid [PMID 23724009, 33167477]; benzo[a]pyrene [PMID 27901495]; cisplatin [PMID 27392435]; cyclosporin A [PMID 27989131]; dorsomorphin [PMID 27188386]; ethylparaben [PMID 37690743]; hydroquinone O-beta-D-glucopyranoside [PMID 17103032]; lead(0) [PMID 28903495]; permethrin [PMID 37047231]; propanal [PMID 26079696]; trichostatin A [PMID 24935251]; valproic acid [PMID 26272509, 27188386, 29154799]; vorinostat [PMID 26272509, 27188386].
RFPL2 is in a complex with RORA.